Organism: Streptomyces avermitilis (strain ATCC 31267 / DSM 46492 / JCM 5070 / NBRC 14893 / NCIMB 12804 / NRRL 8165 / MA-4680)

Member: Anhydro-N-acetylmuramic acid kinase, gene anmK (SAV_1709), UniProt Q82MF1, EC 2.7.1.170
  1,6-anhydro-N-acetyl-beta-muramate + ATP + H2O = N-acetyl-D-muramate 6-phosphate + ADP + H(+) [RHEA:24952]
  Function: Catalyzes the specific phosphorylation of 1,6-anhydro-N-acetylmuramic acid (anhMurNAc) with the simultaneous cleavage of the 1,6-anhydro ring, generating MurNAc-6-P. Is required for the utilization of anhMurNAc either imported from the medium or derived from its own cell wall murein, and thus plays a role in cell wall recycling.
  Evidence for the pathway: by sequence model

Pathway: peptidoglycan recycling (cell wall biogenesis) in Streptomyces avermitilis (strain ATCC 31267 / DSM 46492 / JCM 5070 / NBRC 14893 / NCIMB 12804 / NRRL 8165 / MA-4680).
